MNXR177995: cytochrome P-45017alpha

Reaction: a reduced two electron carrier + O2 + a steroid = a 17-alpha-hydroxysteroid + Acceptor + H2O
Not balanced or not checked.
Compounds:
- a reduced two electron carrier (MNXM36; metacycM:Donor-H2), H4*, charge 0, SMILES [H][*]([H])([H])[H]
- O2 (MNXM735438; chebi:15379), O2, charge 0, SMILES O=O
- a steroid (MNXM739430; chebi:35341), C19H31*, charge 0, SMILES [*]C1CCC2C3CCC4CCCCC4(C)C3CCC12C
- a 17-alpha-hydroxysteroid (MNXM468417; metacycM:17-Alpha-Hydroxysteroids), C19H32O, charge 0, SMILES CC12CCCCC1CCC1C2CCC2(C)C1CC[C@H]2O
- Acceptor (MNXM8975; keggC:C00028)
- H2O (WATER; mnx:WATER), H2O, charge 0, SMILES [H]O[H]
EC numbers: 1.14.99.9 (Transferred entry: 1.14.14.19)

The same reaction in each source database:
- ModelSEED rxn27215 (cytochrome P-45017alpha; 17alpha-hydroxylase-C17,20 lyase; STEROID-17-ALPHA-MONOOXYGENASE-RXN.c; cytochrome P-450 (P-45017alpha,lyase); steroid 17alpha-hydroxylase; steroid 17alpha-monooxygenase; steroid,hydrogen-donor:oxygen oxidoreductase (17alpha-hydroxylating)): O2 + Donor-H2 + Steroids = H2O + 17-Alpha-Hydroxysteroids + Acceptor
